MNXR136788: R08437

Reaction: 4'-O-methylnorbelladine = norbelladine
Not balanced or not checked.
EC numbers: 2.1.1.-

The same reaction in each source database:
- ModelSEED rxn12084 (R08437): Norbelladine = 2 H+ + 4'-O-Methylnorbelladine
